MNXR146975: NAD+:protein-L-arginine ADP-D-ribosyltransferase

Reaction: Protein-L-arginine + NAD(+) = nicotinamide + Protein-Nomega-(ADP-D-ribosyl)-L-arginine
Mass and charge balanced.
Compounds:
- Protein-L-arginine (MNXM146517; keggC:C00613), C7H13N5O2*2, charge 0, SMILES [*]NC(=O)[C@H](CCCNC(=N)N)NC([*])=O
- NAD(+) (MNXM8; chebi:57540), C21H26N7O14P2, charge -1, SMILES NC(=O)C1=CC=C[N+]([C@@H]2O[C@H](COP(=O)([O-])OP(=O)([O-])OC[C@H]3O[C@@H](N4C=NC5=C4N=CN=C5N)[C@H](O)[C@@H]3O)[C@@H](O)[C@H]2O)=C1
- nicotinamide (MNXM216; chebi:17154), C6H6N2O, charge 0, SMILES NC(=O)C1=CC=CN=C1
- Protein-Nomega-(ADP-D-ribosyl)-L-arginine (MNXM726747; seedM:cpd14733), C22H33N10O15P2*2, charge -1, SMILES [*]NC(=O)[C@H](CCCNC(=[NH2+])N[C@H]1O[C@H](COP(=O)([O-])OP(=O)([O-])OC[C@H]2O[C@@H](N3C=NC4=C(N)N=CN=C43)[C@H](O)[C@@H]2O)[C@@H](O)[C@H]1O)NC([*])=O
EC numbers: 2.4.2.31 (NAD(+)--protein-arginine ADP-ribosyltransferase)

The same reaction in each source database:
- ModelSEED rxn14162 (NAD+:protein-L-arginine ADP-D-ribosyltransferase; R00555): NAD + L-Arginyl-protein = H+ + Nicotinamide + Protein-Nomega-(ADP-D-ribosyl)-L-arginine
